Organism: Homo sapiens
Source: CORUM
Purification: anti tag coimmunoprecipitation; molecular sieving
Reference: PMID 12493763

Subunits (5):
- GTF2I (general transcription factor IIi): General transcription factor II-I
- HDAC1 (histone deacetylase 1): Histone deacetylase 1
- HDAC2 (histone deacetylase 2): Histone deacetylase 2
- KDM1A (lysine demethylase 1A): Lysine-specific histone demethylase 1A
- ZMYM3 (zinc finger MYM-type containing 3): Zinc finger MYM-type protein 3; 4 copies

Complex: XFIM complex
Functions: nucleus; DNA topological change; protein deacetylation; RNA biosynthetic process; negative regulation of DNA-templated transcription; chromosome organization
Disease: XFIM (ZMYM3) is involved in X-linked mental retardation.
